MNXR206110: reaction in the MetaNetX namespace

Reaction: Nitrous oxide [side 1] = Nitrous oxide [side 2]
Mass and charge balanced. Transport between compartments.

The same reaction in each source database:
- VMH N2Ot: Nitrous oxide [extracellular] => Nitrous oxide [cytosol]
- VMH N2Otex: Nitrous oxide [extracellular] => Nitrous oxide [periplasm]
- VMH N2Otpp: Nitrous oxide [periplasm] => Nitrous oxide [cytosol]
